KCNMB1
Organism: Homo sapiens
Identifier: Q16558
Protein name: Calcium-activated potassium channel subunit beta-1

Regulation collected from pathway and interaction resources:
SRF (Serum response factor) induces transcription of KCNMB1 [ExTRI, NTNU.Curated, Pavlidis2021; PMID 19801679]
Binding partners, no direction known: EWSR1 [HPRD, SPIKE; PMID 16189514, 16713569]

Intercellular roles and location: cell surface, ion channel, transmembrane, transporter